SNCAIP: pathway-derived functional interactions
Reactome functional interaction network. Organism: Homo sapiens.

- SNCAIP inhibits (-) and is acted on by [catalysis, inhibition, same complex, shared input] SIAH1, SIAH2.
- SNCAIP is acted on by [activation, catalysis, same complex, shared input] PRKN.
- SNCAIP is acted on by [catalysis] PSMA3, PSMA5, PSMA6, PSMB10, UBE2L6.
- SNCAIP is inhibited by (-) [inhibition, same complex, shared input] SNCA.